Organism: Brucella abortus (strain S19)

Sub-pathway: protein N(6)-(lipoyl)lysine from octanoyl-[acyl-carrier-protein]
Step 2 of 2: Lipoyl synthase, gene lipA (BAbS19_I10650), UniProt B2S5X5, EC 2.8.1.8
  [[Fe-S] cluster scaffold protein carrying a second [4Fe-4S](2+) cluster] + N(6)-octanoyl-L-lysyl-[protein] + 2 oxidized [2Fe-2S]-[ferredoxin] + 2 S-adenosyl-L-methionine + 4 H(+) = [[Fe-S] cluster scaffold protein] + N(6)-[(R)-dihydrolipoyl]-L-lysyl-[protein] + 4 Fe(3+) + 2 hydrogen sulfide + 2 5'-deoxyadenosine + 2 L-methionine + 2 reduced [2Fe-2S]-[ferredoxin] [RHEA:16585]
  Cofactors: [4Fe-4S] cluster
  Location: Cytoplasm
  Evidence for the pathway: by sequence model

Pathway: protein lipoylation via endogenous pathway (protein modification) in Brucella abortus (strain S19).
